V-type proton ATPase subunit C 2 (gene ATP6V1C2, UniProt Q8NEY4, HMDBP04034); also called V-ATPase subunit C 2, Vacuolar proton pump subunit C 2

Organism: Homo sapiens
Type: enzyme
Location: Cytoplasmic
General function: Involved in hydrolase activity, acting on acid anhydrides, catalyzing transmembrane movement of substances
Specific function: Subunit of the peripheral V1 complex of vacuolar ATPase. Subunit C is necessary for the assembly of the catalytic sector of the enzyme and is likely to have a specific function in its catalytic activity. V-ATPase is responsible for acidifying a variety of intracellular compartments in eukaryotic cells
Domains: V-ATPase_C (PF03223)

Associated metabolites:
Adenosine triphosphate; ADP; Phosphate; Water

Gene Ontology:
Component: proton-transporting v-type atpase, v1 domain; macromolecular complex; protein complex; proton-transporting two-sector atpase complex, catalytic domain
Function: catalytic activity; hydrolase activity, acting on acid anhydrides; hydrolase activity, acting on acid anhydrides, catalyzing transmembrane movement of substances; hydrolase activity
Process: metabolic process; nitrogen compound metabolic process; cellular nitrogen compound metabolic process; nucleobase, nucleoside, nucleotide and nucleic acid metabolic process; nucleobase, nucleoside and nucleotide metabolic process; nucleoside phosphate metabolic process; nucleotide metabolic process; purine nucleotide metabolic process; purine nucleotide biosynthetic process; atp synthesis coupled proton transport; atp biosynthetic process; purine nucleoside triphosphate biosynthetic process; purine ribonucleoside triphosphate biosynthetic process

References:
PMID 15815621, PMID 15489334, PMID 12384298